Protein lipoylation via endogenous pathway in Aeromonas hydrophila subsp. hydrophila (strain ATCC 7966 / DSM 30187 / BCRC 13018 / CCUG 14551 / JCM 1027 / KCTC 2358 / NCIMB 9240 / NCTC 8049)

Class: Protein modification

Sub-pathway: protein N(6)-(lipoyl)lysine from octanoyl-[acyl-carrier-protein]
Step 1 of 2: Octanoyltransferase, gene lipB (AHA_3261), UniProt A0KNA1, EC 2.3.1.181
  octanoyl-[ACP] + L-lysyl-[protein] = N(6)-octanoyl-L-lysyl-[protein] + holo-[ACP] + H(+) [RHEA:17665]
  Location: Cytoplasm
  Function: Catalyzes the transfer of endogenously produced octanoic acid from octanoyl-acyl-carrier-protein onto the lipoyl domains of lipoate-dependent enzymes. Lipoyl-ACP can also act as a substrate although octanoyl-ACP is likely to be the physiological substrate.
  Evidence for the pathway: by sequence model
Step 2 of 2: Lipoyl synthase, gene lipA (AHA_3263), UniProt A0KNA3, EC 2.8.1.8
  [[Fe-S] cluster scaffold protein carrying a second [4Fe-4S](2+) cluster] + N(6)-octanoyl-L-lysyl-[protein] + 2 oxidized [2Fe-2S]-[ferredoxin] + 2 S-adenosyl-L-methionine + 4 H(+) = [[Fe-S] cluster scaffold protein] + N(6)-[(R)-dihydrolipoyl]-L-lysyl-[protein] + 4 Fe(3+) + 2 hydrogen sulfide + 2 5'-deoxyadenosine + 2 L-methionine + 2 reduced [2Fe-2S]-[ferredoxin] [RHEA:16585]
  Cofactors: [4Fe-4S] cluster
  Location: Cytoplasm
  Evidence for the pathway: by sequence model
